# AURKB-VRK1 complex

Organism: Homo sapiens
Source: CORUM
Cell line: HeLa cells
Purification: coimmunoprecipitation; pull down
Reference: PMID 29340707

VRK1 and AURKB interaction inhibits phosphorylation of histone H3 in vivo (PMID:29340707).

Subunits (2):
- AURKB (aurora kinase B): Aurora kinase B
- VRK1 (VRK serine/threonine kinase 1): Serine/threonine-protein kinase VRK1

Functions: chromatin remodeling; histone kinase activity
